Pathway figure: Complement/Coagulation pathway activation
Paper: Gene expression profiling in brain of mice exposed to the marine neurotoxin ciguatoxin reveals an acute anti-inflammatory, neuroprotective response. James C Ryan, et al. BMC Neurosci. 2010;11:107-107. PMC2939656, Figure 4
Possible Homo sapiens genes, matched automatically to the figure's text: F2R, F3, CPB2, F7, F10, F2, F5, F11, F9, F8, VWF, THBD, PROC, PROS1, A2M, PLAT, PLAU, PLAUR, F12, PLG, KLKB1, CD59, C6, C7, C9, C2, C4B, C3AR1, C4A, CR2, CR1

Caption: Complement/Coagulation pathway activation. Adaptation of KEGG Complement and Coagulation pathways. Shaded pathway members were found significant by low stringency filtering of data set while members underlined were found only in the high stringency results.
